LRRC8A
Organism: Homo sapiens
Identifier: Q8IWT6
Protein name: Volume-regulated anion channel subunit LRRC8A

Regulation collected from pathway and interaction resources:
Signalling regulators without a cited paper, each acts on LRRC8A: RPS6KA5 [PhosphoSite]
AR (Androgen receptor) regulates transcription of LRRC8A [HTRIdb; PMID 20610535]
FOXP3 (Forkhead box protein P3) regulates transcription of LRRC8A [HTRIdb; PMID 20554955]
hsa-miR-1-3p targets the mRNA of LRRC8A [miRecords; PMID 15685193]
hsa-miR-191 targets the mRNA of LRRC8A [miRTarBase; PMID 23505378]
Phosphorylation at Ser217 by RPS6KA5 [PhosphoSite]
Binding partners, no direction known: LRRC8A [HINT, IntAct; PMID 24790029, 30095067, 30127360]; LRRC8B [HINT, IntAct; PMID 24790029, 33961781]

Intercellular roles and location: intracellular, ion channel, plasma membrane, transmembrane, transporter